MNXR193272: enoyl-[acyl-carrier-protein] reductase (NADH)

Reaction: NADH (MNXM10) + a (2E,8S)-8-methyldec-2-enoyl-[acp] (MNXM1133930) + H(+) (MNXM1) = an (8S)-8-methyldecanoyl-[acyl-carrier protein] (MNXM1133932) + NAD(+) (MNXM8)
Mass and charge balanced.
EC numbers: 1.3.1.9 (enoyl-[acyl-carrier-protein] reductase (NADH))

The same reaction in each source database:
- MetaCyc RXN-21624: an (8S)-8-methyldecanoyl-[acyl-carrier protein] + NAD+ <= a (2E,8S)-8-methyldec-2-enoyl-[acp] + NADH + H+
